MNXR130326: reaction in the MetaNetX namespace

Reaction: acetyl-CoA (MNXM1104266) + Gentamicin C (MNXM739924) = N6'-Acetylgentamicin C (MNXM168641) + CoA (MNXM727276)
Not balanced or not checked.
EC numbers: 2.3.1

The same reaction in each source database:
- SABIO-RK 11228: Acetyl-CoA + Gentamicin C = Coenzyme A + N6'-Acetylgentamicin C
